sydonic acid biosynthetic gene cluster (FunBGCs FBGC00788)

Organism: Aspergillus puulaauensis IBT 32284

Genes, in cluster order
- sydB (Asppuu1_002253; Asppuu1:CDS_3909; 534 aa, -): cytochrome P450 monooxygenase SydB
- sydA (Asppuu1_002228; Asppuu1:CDS_3910; 353 aa, +): terpene synthase SydA
- sydC (Asppuu1_002254; Asppuu1:CDS_3911; 419 aa, +): transcription factor SydC
- sydD (Asppuu1_002316; Asppuu1:CDS_3912; 596 aa, -): cytochrome P450 monooxygenase SydD
- sydE (Asppuu1_002317; Asppuu1:CDS_3913; 540 aa, +): major facilitator superfamily transporter SydE
- sydF (Asppuu1_002318; Asppuu1:CDS_3914; 328 aa, -): short-chain dehydrogenase/reductase SydF

References: PMID 40071547